Pathway: peptidyl-diphthamide biosynthesis
Organism: Thermococcus onnurineus (strain NA1)

Class: Protein modification

Member: Diphthine synthase, gene dphB (TON_1372), UniProt B6YXP9, EC 2.1.1.98
  2-[(3S)-amino-3-carboxypropyl]-L-histidyl-[translation elongation factor 2] + 3 S-adenosyl-L-methionine = diphthine-[translation elongation factor 2] + 3 S-adenosyl-L-homocysteine + 3 H(+) [RHEA:36415]
  Evidence for the pathway: by sequence model
